Organism: Mus musculus

Ligands in cell-cell communication lists:
1. Gnai2 (Guanine nucleotide-binding protein G(i) subunit alpha-2): listed by Cain 2020, LIANA mouse consensus, OmniPath ligrecextra, Skelly 2018; PMID 32196115
2. Agt (Angiotensinogen): listed by NicheNet v1; predicted
3. Apln (Apelin): listed by NicheNet v1; predicted
4. Ccl19 (C-C motif chemokine 19): listed by NicheNet v1; predicted
5. Ccl20 (C-C motif chemokine 20): listed by NicheNet v1; predicted
6. Ccl21a (C-C motif chemokine 21a): listed by NicheNet v1; predicted
7. Ccl25 (C-C motif chemokine 25): listed by NicheNet v1; predicted
8. Ccl28 (C-C motif chemokine 28): listed by NicheNet v1; predicted
9. Ccl5 (C-C motif chemokine 5): listed by NicheNet v1; predicted
10. Cort (Cortistatin): listed by NicheNet v1; predicted
11. Cxcl1 (Growth-regulated alpha protein): listed by NicheNet v1; predicted
12. Cxcl10 (C-X-C motif chemokine 10): listed by NicheNet v1; predicted
13. Cxcl11 (C-X-C motif chemokine 11): listed by NicheNet v1; predicted
14. Cxcl12 (Stromal cell-derived factor 1): listed by NicheNet v1; predicted
15. Cxcl13 (C-X-C motif chemokine 13): listed by NicheNet v1; predicted
16. Cxcl16 (C-X-C motif chemokine 16): listed by NicheNet v1; predicted
17. Cxcl2 (C-X-C motif chemokine 2): listed by NicheNet v1; predicted
18. Cxcl5 (C-X-C motif chemokine 5): listed by NicheNet v1; predicted
19. Cxcl9 (C-X-C motif chemokine 9): listed by NicheNet v1; predicted
20. Gal (Galanin peptides): listed by NicheNet v1; predicted
21. Gm13306: listed by NicheNet v1; predicted
22. Hc: listed by NicheNet v1; predicted
23. Insl5 (Insulin-like peptide INSL5): listed by NicheNet v1; predicted
24. Npy (Pro-neuropeptide Y): listed by NicheNet v1; predicted
25. Pdyn (Proenkephalin-B): listed by NicheNet v1; predicted
26. Penk (Proenkephalin-A): listed by NicheNet v1; predicted
27. Pf4 (Platelet factor 4): listed by NicheNet v1; predicted
28. Pmch (Pro-MCH): listed by NicheNet v1; predicted
29. Pnoc (Prepronociceptin): listed by NicheNet v1; predicted
30. Pomc (Pro-opiomelanocortin): listed by NicheNet v1; predicted
31. Ppbp: listed by NicheNet v1; predicted
32. Ppy (Pancreatic polypeptide prohormone): listed by NicheNet v1; predicted
33. Pyy (Peptide YY): listed by NicheNet v1; predicted
34. Rln3 (Relaxin-3): listed by NicheNet v1; predicted
35. Saa1 (Serum amyloid A-1 protein): listed by NicheNet v1; predicted
36. Sphingosine 1-phosphate: listed by MEBOCOST; metabolite receptor
37. Sst (Somatostatin): listed by NicheNet v1; predicted

Receptor: S1pr4
Protein name: Sphingosine 1-phosphate receptor 4